Caption: HER2-dependent pathway for proliferation and survival in HER2+ breast cancer.Legend. cHER2+: clinically HER2-positive; HER2-E: HER2-Enriched. The red cone visually suggests a higher activation of the HER2-related pathway in cHER2+/HER2-E tumors, compared to cHER2+/non-HER2-E.
Paper: Dissecting the biological heterogeneity of HER2-positive breast cancer. Francesco Schettini, et al. Breast. 2021 Oct;59:339-350. PMC8374722, F2
Pathway figure: Dissecting the biological heterogeneity of HER2-positive breast cancer
